A KEGG ortholog group

[Pathways]
Focal adhesion (map04510)
Cytoskeleton in muscle cells (map04820)

This ortholog is zyxin.
KEGG ortholog K06273
Symbol: ZYX

[Genes in model organisms]
Homo sapiens (human): ZYX
Mus musculus (house mouse): Zyx
Rattus norvegicus (rat): Zyx
Danio rerio (zebrafish): zyx

[References]
Martynova NY et al. The LIM-domain protein Zyxin binds the homeodomain factor Xanf1/Hesx1 and modulates its activity in the anterior neural plate of Xenopus laevis embryo. Dev Dyn 237:736-49 (2008) doi:10.1002/dvdy.21471
